Raltitrexed Drug Metabolism Action Pathway (PW144421)

Organism: Homo sapiens
Category: Drug Action

Compounds and other labels in the diagram:
Raltitrexed